Organism: Homo sapiens
Source: DisGeNet, disease

Members (3):
1. ITPR3, PSMB9, SLC39A4

Category: Acrodermatitis